Dclk2 (MGI:MGI:1918012)
Organism: Mus musculus
Type: Gene Ontology causal activity model

Annotated activities:
- Dclk2 has microtubule binding [PMID 16684769]
- Dclk2 acts causally upstream of or within hippocampus development (occurs in hippocampus CA1) [PMID 19342486]
- Dclk2 acts causally upstream of or within peptidyl-serine phosphorylation [PMID 16684769]
- Dclk2 acts causally upstream of or within microtubule cytoskeleton organization [PMID 16684769]
- Dclk2 acts causally upstream of or within negative regulation of protein localization to nucleus [PMID 16684769]
- Dclk2 acts causally upstream of or within pyramidal neuron development (occurs in hippocampus region) [PMID 19342486]
- Dclk2 has protein kinase activity [PMID 16684769]